gingerol
Mesocricetus auratus, Comparative Toxicogenomics Database, MeSH C007845

Interactions in context:
- gingerol inhibits the reaction [9,10-Dimethyl-1,2-benzanthracene results in decreased expression of BAX protein] (PMID 33347680)
- gingerol inhibits the reaction [9,10-Dimethyl-1,2-benzanthracene results in increased expression of BCL2 protein] (PMID 33347680)
- gingerol inhibits the reaction [9,10-Dimethyl-1,2-benzanthracene results in decreased activity of CAT protein] (PMID 33347680)
- gingerol inhibits the reaction [9,10-Dimethyl-1,2-benzanthracene results in increased expression of CCND1 protein] (PMID 33347680)
- gingerol inhibits the reaction [9,10-Dimethyl-1,2-benzanthracene results in increased expression of IL1B protein] (PMID 33347680)
- gingerol inhibits the reaction [9,10-Dimethyl-1,2-benzanthracene results in increased expression of IL6 protein] (PMID 33347680)
- gingerol inhibits the reaction [9,10-Dimethyl-1,2-benzanthracene results in increased expression of KEAP1 protein] (PMID 33347680)
- gingerol inhibits the reaction [9,10-Dimethyl-1,2-benzanthracene affects the localization of NFE2L2 protein] (PMID 33347680)
- gingerol inhibits the reaction [9,10-Dimethyl-1,2-benzanthracene results in increased expression of NOS2 protein] (PMID 33347680)
- gingerol inhibits the reaction [9,10-Dimethyl-1,2-benzanthracene results in increased expression of PCNA protein] (PMID 33347680)
- gingerol inhibits the reaction [9,10-Dimethyl-1,2-benzanthracene results in increased expression of PTGS2 protein] (PMID 33347680)
- gingerol inhibits the reaction [9,10-Dimethyl-1,2-benzanthracene results in increased expression of TNF protein] (PMID 33347680)

Effects on cell and tissue processes:
- gingerol inhibits the reaction [[9,10-Dimethyl-1,2-benzanthracene affects glutathione metabolic process] which results in decreased abundance of Glutathione], in Plasma (PMID 33347680)
- gingerol inhibits the reaction [[9,10-Dimethyl-1,2-benzanthracene affects glutathione metabolic process] which results in increased abundance of Glutathione], in Cheek (PMID 33347680)
- gingerol inhibits the reaction [9,10-Dimethyl-1,2-benzanthracene results in decreased glutathione peroxidase activity], in Plasma (PMID 33347680)
- gingerol inhibits the reaction [9,10-Dimethyl-1,2-benzanthracene results in increased glutathione peroxidase activity], in Cheek (PMID 33347680)
- gingerol inhibits the reaction [[9,10-Dimethyl-1,2-benzanthracene affects L-ascorbic acid metabolic process] which results in decreased abundance of Ascorbic Acid], in Plasma (PMID 33347680)
- gingerol inhibits the reaction [[9,10-Dimethyl-1,2-benzanthracene affects L-ascorbic acid metabolic process] which results in increased abundance of Ascorbic Acid], in Cheek (PMID 33347680)
- gingerol inhibits the reaction [[9,10-Dimethyl-1,2-benzanthracene affects lipid catabolic process] which results in increased abundance of Thiobarbituric Acid Reactive Substances], in Plasma (PMID 33347680)
- gingerol inhibits the reaction [[9,10-Dimethyl-1,2-benzanthracene affects lipid catabolic process] which results in increased abundance of Thiobarbituric Acid Reactive Substances], in Cheek (PMID 33347680)
- gingerol inhibits the reaction [[9,10-Dimethyl-1,2-benzanthracene affects protein import into nucleus] which results in decreased import of NFE2L2 protein], in Cheek (PMID 33347680)
- gingerol inhibits the reaction [9,10-Dimethyl-1,2-benzanthracene results in decreased superoxide dismutase activity], in Plasma (PMID 33347680)
- gingerol inhibits the reaction [9,10-Dimethyl-1,2-benzanthracene results in decreased superoxide dismutase activity], in Cheek (PMID 33347680)
- gingerol inhibits the reaction [[9,10-Dimethyl-1,2-benzanthracene affects vitamin E metabolic process] which results in decreased abundance of Vitamin E], in Plasma (PMID 33347680)
- gingerol inhibits the reaction [[9,10-Dimethyl-1,2-benzanthracene affects vitamin E metabolic process] which results in increased abundance of Vitamin E], in Cheek (PMID 33347680)
